Relations of Homo sapiens ZMIZ1 in Comparative Toxicogenomics Database, through Pathway Commons
Pathway Commons computed the links between genes from records about chemicals. Many just mean that two genes share a chemical or a treatment in the cited papers.

ZMIZ1 has its expression controlled by ESR2 [PMID 19059307]; INS [PMID 28628672]; NOG [PMID 27188386].
ZMIZ1 has its state changed by ABCB1 [PMID 25728017, 28903495]; ALAD [PMID 16341691, 19515364, 20510440, 28903495, 30025905, 30081045]; ALDH2 [PMID 28212632, 28903495]; AQP7 [PMID 11972053, 32406909]; AQP9 [PMID 11972053, 19341753, 32406909]; AS3MT [PMID 28537708, 32406909]; BACH1 [PMID 28903495, 36096218]; CTSL [PMID 23968587, 32406909]; GCLM [PMID 25728017, 28903495]; GSTO1 [PMID 16930657, 32406909]; GSTT1 [PMID 25728017, 28903495]; HECTD4 [PMID 28212632, 28903495]; MT2A [PMID 22005883, 28903495]; MYL2 [PMID 28212632, 28903495]; PNP [PMID 12928150, 19248796, 32406909]; SLC11A2 [PMID 25483413, 28903495]; SLC4A7 [PMID 17687451, 28903495]; SLCO1B1 [PMID 16479312, 32406909]; STIM1 [PMID 24953315, 28903495]; TRPC1 [PMID 24953315, 28903495]; VDR [PMID 19515364, 20692022, 23433214, 28903495].
ZMIZ1 is affected by (-)-epigallocatechin 3-gallate [PMID 22079256]; 17beta-estradiol [PMID 23019147]; 17beta-hydroxy-5alpha-androstan-3-one [PMID 29581250]; 2,3,7,8-tetrachlorodibenzodioxine [PMID 20106945]; 3,3',5-triiodo-L-thyronine [PMID 23397585]; 3-isobutyl-1-methyl-7H-xanthine [PMID 28628672]; 3-methylcholanthrene [PMID 20348232]; 4,4'-sulfonyldiphenol [PMID 28628672]; Aflatoxin B2 alpha [PMID 30157460]; Arsenic [PMID 25304211]; N(alpha)-methyl-L-tryptophan [PMID 31054353]; aflatoxin B1 [PMID 27153756, 30157460]; all-trans-retinoic acid [PMID 21934132]; aristolochic acid A [PMID 33212167]; arsenite(3-) [PMID 32406909]; atrazine [PMID 22378314]; benzo[a]pyrene [PMID 19770486, 20064835, 20106945, 21632981, 22316170, 27901495 and 1 more]; benzo[a]pyrene diol epoxide I [PMID 19150397, 20382639]; benzo[e]pyrene [PMID 30157460]; bisphenol A [PMID 28628672, 31601247]; bisphenol F [PMID 28628672]; butanal [PMID 26079696]; cadmium atom [PMID 24376830]; cisplatin [PMID 19561079, 27392435]; copper(II) sulfate [PMID 19549813].
ZMIZ1 is affected by coumestrol [PMID 19167446]; crocidolite asbestos [PMID 29523930]; crotonaldehyde [PMID 20471460]; cyclosporin A [PMID 20106945, 25562108, 27989131]; deguelin [PMID 33512557]; dexamethasone [PMID 28628672]; dicrotophos [PMID 28302478]; dorsomorphin [PMID 27188386]; formaldehyde [PMID 17938736]; fulvestrant [PMID 31601247]; geraniol [PMID 27683099]; indometacin [PMID 28628672]; lead(0) [PMID 28903495]; leflunomide [PMID 28988120]; menadione [PMID 20044591]; methapyrilene [PMID 30157460]; methylmercury chloride [PMID 23179753, 26272509, 27188386]; paracetamol [PMID 29067470]; picoxystrobin [PMID 33512557]; potassium chromate [PMID 22079256]; pyrimidifen [PMID 33512557]; raloxifene hydrochloride [PMID 14699072, 19059307]; rotenone [PMID 33512557]; tamoxifen [PMID 14699072, 19059307]; temozolomide [PMID 31758290].
ZMIZ1 is affected by tert-butyl hydroperoxide [PMID 15336504]; testosterone [PMID 33359661]; trichostatin A [PMID 27188386]; valproic acid [PMID 24935251, 29154799, 29427782]; versicolorin A [PMID 32106047]; vorinostat [PMID 27188386].
ZMIZ1 is in a complex with AHR; G3BP1.